elongator complex protein 3 (tRNA carboxymethyluridine synthase)
KEGG ortholog K07739
Symbol: ELP3, KAT9
EC: 2.3.1.311

Functional classification:
* KEGG Orthology (KO) > Brite Hierarchies > Protein families: genetic information processing > Transfer RNA biogenesis
* Enzymes > 2. Transferases > 2.3  Acyltransferases > 2.3.1  Transferring groups other than aminoacyl groups > 2.3.1.311  tRNA carboxymethyluridine synthase
* Transfer RNA biogenesis > Eukaryotic type > tRNA modification factors > Elongator complex

Genes in model organisms:
* Homo sapiens (human): ELP3
* Mus musculus (house mouse): Elp3
* Drosophila melanogaster (fruit fly): Elp3
* Caenorhabditis elegans (nematode): elpc-3
* Saccharomyces cerevisiae (budding yeast): ELP3
* Arabidopsis thaliana (thale cress): ELO3
* Rattus norvegicus (rat): Elp3
* Danio rerio (zebrafish): elp3
* Schizosaccharomyces pombe (fission yeast): elp3
* Oryza sativa japonica (Japanese rice): ELP3

Cross-references:
* COG: COG1243
* GO: 0106261

References:
* Huang B et al. An early step in wobble uridine tRNA modification requires the Elongator complex. RNA 11:424-36 (2005) doi:10.1261/rna.7247705
* Li F et al. The Elp3 subunit of human Elongator complex is functionally similar to its counterpart in yeast. Mol Genet Genomics 273:264-72 (2005) doi:10.1007/s00438-005-1120-2
